Organism: Debaryomyces hansenii (strain ATCC 36239 / CBS 767 / BCRC 21394 / JCM 1990 / NBRC 0083 / IGC 2968) (Yeast) (Torulaspora hansenii)

Sub-pathway: dUMP from dCTP (dUTP route)
Step 2 of 2: Deoxyuridine 5'-triphosphate nucleotidohydrolase, gene DUT1 (DEHA2D14982g), UniProt Q6BRN7, EC 3.6.1.23
  dUTP + H2O => dUMP + diphosphate + H(+) [RHEA:10248]
  Cofactors: Mg(2+)
  Function: Involved in nucleotide metabolism via production of dUMP, the immediate precursor of thymidine nucleotides, and decreases the intracellular concentration of dUTP so that uracil cannot be incorporated into DNA.

Pathway: dUMP biosynthesis (pyrimidine metabolism) in Debaryomyces hansenii (strain ATCC 36239 / CBS 767 / BCRC 21394 / JCM 1990 / NBRC 0083 / IGC 2968) (Yeast) (Torulaspora hansenii).
